Heme O biosynthesis in Escherichia coli (strain UTI89 / UPEC)

Class: Porphyrin-containing compound metabolism

Sub-pathway: heme O from protoheme
Step 1 of 1: Protoheme IX farnesyltransferase, gene cyoE (UTI89_C0451), UniProt Q1RFB2, EC 2.5.1.141
  heme b + (2E,6E)-farnesyl diphosphate + H2O = Fe(II)-heme o + diphosphate [RHEA:28070]
  Location: Cell inner membrane; Multi-pass membrane protein
  Evidence for the pathway: by sequence model
